MNXR167649: reaction in the MetaNetX namespace

Reaction: (2E,21Z,24Z,27Z,30Z,33Z)-hexatriacontahexaenoyl-CoA + H2O = (3R)-hydroxy-(21Z,24Z,27Z,30Z,33Z)-hexatriacontapentaenoyl-CoA
Mass and charge balanced.
Compounds:
- (2E,21Z,24Z,27Z,30Z,33Z)-hexatriacontahexaenoyl-CoA (MNXM145983; chebi:76479), C57H90N7O17P3S, charge -4, SMILES CC/C=C\C/C=C\C/C=C\C/C=C\C/C=C\CCCCCCCCCCCCCCCCC/C=C/C(=O)SCCNC(=O)CCNC(=O)[C@H](O)C(C)(C)COP(=O)([O-])OP(=O)([O-])OC[C@H]1O[C@@H](N2C=NC3=C2N=CN=C3N)[C@H](O)[C@@H]1OP(=O)([O-])[O-]
- H2O (WATER; mnx:WATER), H2O, charge 0, SMILES [H]O[H]
- (3R)-hydroxy-(21Z,24Z,27Z,30Z,33Z)-hexatriacontapentaenoyl-CoA (MNXM146007; chebi:76477), C57H92N7O18P3S, charge -4, SMILES CC/C=C\C/C=C\C/C=C\C/C=C\C/C=C\CCCCCCCCCCCCCCCCC[C@@H](O)CC(=O)SCCNC(=O)CCNC(=O)[C@H](O)C(C)(C)COP(=O)([O-])OP(=O)([O-])OC[C@H]1O[C@@H](N2C=NC3=C2N=CN=C3N)[C@H](O)[C@@H]1OP(=O)([O-])[O-]

The same reaction in each source database:
- Rhea 39547: (3R)-hydroxy-(21Z,24Z,27Z,30Z,33Z)-hexatriacontapentaenoyl-CoA = (2E,21Z,24Z,27Z,30Z,33Z)-hexatriacontahexaenoyl-CoA + H2O
